Kinetic measurements of one enzymatic reaction
Candida albicans: dihydroorotate dehydrogenase (quinone) (EC 1.3.5.2), URA9 (Q874I4). Source: Biochemical characterization of recombinant dihydroorotate dehydrogenase from the opportunistic pathogenic yeast Candida albicans (PMID 16774642).
  forward direction; rate law Michaelis-Menten; recombinant; pH 8, 30 °C; concentration(Decylubiquinone) 0.0001 M, kcat/Km(L-Dihydroorotate) 1900 M^-1 s^-1, concentration(L-Dihydroorotate) 0 to 0.001 M, Vmax 0.0001 ± 1.667e-05 katal g^-1, kcat 2.1 s^-1, Km(L-Dihydroorotate) 0.000108 ± 1.2e-05 M, concentration(2,6-Dichloroindophenol) 6e-05 M
  forward direction; rate law Michaelis-Menten; recombinant; pH 8, 30 °C; concentration(L-Dihydroorotate) 0.001 M, kcat 2.1 s^-1, kcat/Km(Decylubiquinone) 5e+04 M^-1 s^-1, Km(Decylubiquinone) 4.2e-05 ± 1.2e-05 M, concentration(Decylubiquinone) 0 to 0.0002 M, Vmax 0.0001 ± 1.667e-05 katal g^-1
  forward direction
  forward direction; inhibited by Redoxal; rate law Inhibition; recombinant; pH 8, 30 °C; concentration(L-Dihydroorotate) 0.001 M, kcat 2.1 s^-1, concentration(Redoxal) 1e-06 to 0.001 M, concentration(Decylubiquinone) 0.0001 M, Vmax 0.0001 ± 1.667e-05 katal g^-1, IC50(Redoxal) 0.000106 ± 1.2e-05 M
  forward direction; inhibited by Redoxal
  forward direction; inhibited by Brequinar; rate law Inhibition; recombinant; pH 8, 30 °C; concentration(Decylubiquinone) 0.0001 M, IC50(Brequinar) 0.000439 ± 8.3e-05 M, concentration(Brequinar) 1e-06 to 0.008 M, concentration(L-Dihydroorotate) 0.001 M, Vmax 0.0001 ± 1.667e-05 katal g^-1, kcat 2.1 s^-1
Escherichia coli: dihydroorotate dehydrogenase (fumarate) (EC 1.3.98.1). Source: The activity of Escherichia coli dihydroorotate dehydrogenase is dependent on a conserved loop identified by sequence homology, mutagenesis, and limited proteolysis (PMID 10074342).
  forward direction; cofactor Riboflavin-5-phosphate; concentration(L-Dihydroorotate) 0.0005 M, concentration(Decylubiquinone) 2e-05 M, specific enz. activity 1.833e-05 mol s^-1 g^-1
  forward direction; cofactor Riboflavin-5-phosphate; concentration(Decylubiquinone) 2e-05 M, concentration(L-Dihydroorotate) 0.0005 M, specific enz. activity 0.0009667 ± 0.0001167 mol s^-1 g^-1
Homo sapiens: dihydroorotate dehydrogenase (quinone) (EC 1.3.5.2), DHODH (Q02127). Source: Functional expression of a fragment of human dihydroorotate dehydrogenase by means of the baculovirus expression vector system, and kinetic investigation of the purified recombinant enzyme (PMID 8925840).
  forward direction; tissue HeLa cell; rate law Michaelis-Menten; recombinant; pH 8, 30 °C; concentration(L-Dihydroorotate) 3e-07 to 0.001 M, Km(L-Dihydroorotate) 9.4e-06 ± 7e-07 M, Vmax 1.783e-07 ± 3.333e-09 M s^-1, concentration(Decylubiquinol) 0.0001 M
  forward direction; tissue HeLa cell; rate law Michaelis-Menten; recombinant; pH 8, 30 °C; Vmax 2.05e-07 ± 6.667e-09 M s^-1, concentration(Decylubiquinone) 3e-07 to 0.0001 M, concentration(L-Dihydroorotate) 0.001 M, Km(Decylubiquinone) 1.37e-05 ± 1.6e-06 M
  forward direction; tissue HeLa cell; inhibited by 2-Hydroxyethylidenecyanoacetic acid 4-trifluoromethyl anilide
  forward direction; tissue HeLa cell; inhibited by 2-Hydroxyethylidenecyanoacetic acid 4-trifluoromethyl anilide; rate law Uncompetitive inhibition; recombinant; pH 8, 30 °C; concentration(2-Hydroxyethylidenecyanoacetic acid 4-trifluoromethyl anilide) 5e-07 to 1.5e-06 M, Ki(2-Hydroxyethylidenecyanoacetic acid 4-trifluoromethyl anilide) 9.4e-07 M, concentration(L-Dihydroorotate) 0 to 0.0001 M, Km(L-Dihydroorotate) 9.4e-06 ± 7e-07 M, concentration(Decylubiquinone) 0.0001 M, Vmax 1.783e-07 ± 3.333e-09 M s^-1
  forward direction; tissue HeLa cell; inhibited by 2-Hydroxyethylidenecyanoacetic acid 4-trifluoromethyl anilide; rate law Noncompetitive inhibition; recombinant; pH 8, 30 °C; Vmax 2.05e-07 ± 6.667e-09 M s^-1, Ki(2-Hydroxyethylidenecyanoacetic acid 4-trifluoromethyl anilide) 1.09e-06 M, Km(Decylubiquinone) 1.37e-05 ± 1.6e-06 M, concentration(2-Hydroxyethylidenecyanoacetic acid 4-trifluoromethyl anilide) 5e-07 to 1.5e-06 M, concentration(Decylubiquinone) 0 to 0.0001 M, Ki(2-Hydroxyethylidenecyanoacetic acid 4-trifluoromethyl anilide) 1.05e-06 M, concentration(L-Dihydroorotate) 0.001 M
  forward direction; tissue HeLa cell
Lactococcus lactis: dihydroorotate dehydrogenase (fumarate) (EC 1.3.98.1). Source: The activity of Escherichia coli dihydroorotate dehydrogenase is dependent on a conserved loop identified by sequence homology, mutagenesis, and limited proteolysis (PMID 10074342).
  forward direction; cofactor Riboflavin-5-phosphate
Rattus norvegicus: dihydroorotate dehydrogenase (quinone) (EC 1.3.5.2), Dhodh (Q63707). Source: Rat dihydroorotate dehydrogenase: isolation of the recombinant enzyme from mitochondria of insect cells (PMID 9179295).
  forward direction; tissue liver; rate law Michaelis-Menten; recombinant; pH 8, 30 °C; Km(L-Dihydroorotate) 1.15e-05 M, Vmax 2.367e-07 M s^-1, concentration(L-Dihydroorotate) 1e-06 to 0.001 M, concentration(Decylubiquinone) 0.0001 M
  forward direction; tissue liver; rate law Michaelis-Menten; recombinant; pH 8, 30 °C; Vmax 2.367e-07 M s^-1, concentration(Decylubiquinone) 1e-06 to 0.0001 M, Km(Decylubiquinone) 5.9e-06 M, concentration(L-Dihydroorotate) 0.001 M
  forward direction; tissue liver; rate law Michaelis-Menten; pH 8, 30 °C; concentration(Decylubiquinone) 1e-06 to 0.0001 M, Vmax 2.433e-05 katal g^-1, concentration(L-Dihydroorotate) 0.001 M, Km(Decylubiquinone) 3.3e-06 M
  forward direction; tissue liver; pH 5.5 to 9, pKa 7.38, concentration(Decylubiquinone) 0.0001 M, pKa 8.95, concentration(L-Dihydroorotate) 0.001 M
Saccharomyces kluyveri: dihydroorotate dehydrogenase (quinone) (EC 1.3.5.2), URA9 (Q6V3W9). Source: Two different dihydroorotate dehydrogenases from yeast Saccharomyces kluyveri (PMID 15196933).
  forward direction; rate law Michaelis-Menten; recombinant; pH 8, 30 °C; kcat 2.5 s^-1, Km(L-Dihydroorotate) 4.9e-05 ± 7e-06 M, kcat/Km(L-Dihydroorotate) 5.1e+04 M^-1 s^-1, concentration(Decylubiquinone) 0.0001 M, concentration(L-Dihydroorotate) 0 to 0.001 M, Vmax 5e-05 ± 2.167e-06 mol s^-1 g^-1
  forward direction
  forward direction; rate law Michaelis-Menten; recombinant; pH 8, 30 °C; concentration(Decylubiquinone) 0 to 0.0002 M, Km(Decylubiquinone) 4.53e-05 ± 1.23e-05 M, kcat 0.34 s^-1, Vmax 6.667e-06 ± 6.667e-07 mol s^-1 g^-1, concentration(L-Dihydroorotate) 0.001 M, kcat/Km(Decylubiquinone) 7500 M^-1 s^-1
Schizosaccharomyces pombe: dihydroorotate dehydrogenase (quinone) (EC 1.3.5.2), ura3 (P32747). Source: Two different dihydroorotate dehydrogenases from yeast Saccharomyces kluyveri (PMID 15196933).
  forward direction; rate law Michaelis-Menten; recombinant; pH 8, 30 °C; kcat 1 s^-1, Km(L-Dihydroorotate) 0.000257 ± 5.1e-05 M, concentration(L-Dihydroorotate) 0 to 0.001 M, concentration(Decylubiquinone) 0.0001 M, kcat/Km(L-Dihydroorotate) 3900 M^-1 s^-1, Vmax 2e-05 ± 1.333e-06 mol s^-1 g^-1
  forward direction; rate law Michaelis-Menten; recombinant; pH 8, 30 °C; Vmax 3.333e-05 ± 5e-06 mol s^-1 g^-1, kcat 1.7 s^-1, kcat/Km(Decylubiquinone) 1.6e+04 M^-1 s^-1, concentration(L-Dihydroorotate) 0.001 M, concentration(Decylubiquinone) 0 to 0.0002 M, Km(Decylubiquinone) 0.000109 ± 2.8e-05 M

Reaction: L-Dihydroorotate + Decylubiquinone <-> Orotate + Decylubiquinol (SABIO-RK)
MetaNetX Reaction: MNXR133510